EC 2.7.4.34: GDP-polyphosphate phosphotransferase (BRENDA)
MetaCyc pathways: polyphosphate metabolism

Protein in Pseudomonas aeruginosa: ppk2 (Q9I6Z1) (cf. EC 2.7.4.1) [Zhang 2002, Ishige 2002]
Natural substrates and products in Pseudomonas aeruginosa: GDP + (phosphate)n+1 <=> GTP + (phosphate)n [Ishige 2002]; GTP + (phosphate)n <=> GDP + (phosphate)n+1 [Ishige 2002]
Substrates and products in Pseudomonas aeruginosa: GDP + (phosphate)n+1 <=> GTP + (phosphate)n (short polyphosphyate chains are preferred, enzyme displays processivity) [Zhang 2002]; GTP + (phosphate)n <=> GDP + (phosphate)n+1 (polyphosphate chains of 15-700 are all effective in synthesis, but P3 is not) [Zhang 2002]; the polyphosphate-driven nucleoside diphosphate kinase synthesis of GTP from GDP is 75fold greater than the polyphosphate synthesis from GTP. GTP and ATP are equally active in polyphosphate synthesis [Zhang 2002]
Metals and ions in Pseudomonas aeruginosa: Mg2+ (preference for Mn2+ over Mg2+) [Zhang 2002]; Mn2+ (preference for Mn2+ over Mg2+) [Zhang 2002]; Mg2+ (Mg2+ is favored over Mn2+ by 5fold at optimal concentration of 10 mM) [Ishige 2002]; Mn2+ (Mg2+ is favored over Mn2+ by 5fold at optimal concentration of 10 mM) [Ishige 2002]
Activators (+) in Pseudomonas aeruginosa: Polyphosphate (stimulation) [Zhang 2002]
KM in Pseudomonas aeruginosa: 0.68 mM for GTP (pH 7.2, 37°C) [Zhang 2002]; 0.3 mM for GDP (pH 7.2, 37°C) [Ishige 2002]
Specific activity in Pseudomonas aeruginosa: 474 µmol/min/mg (synthesis of polyphosphate, pH 7.2, 37°C) [Ishige 2002]
Function in Pseudomonas aeruginosa: metabolism (enzyme uses inorganic polyphosphate as a donor to convert GDP to GTP. Polyphosphate chains of 30-50 residues are optimal, those of 15-700 residues can also serve. The rate of polyphosphate utilization is nearly 100fold greater than that of polyphosphate synthesis) [Ishige 2002]
Expression in Pseudomonas aeruginosa: PPK2 appears in the stationary phase of growth and reaches nucleoside diphosphate kinase levels of 5-10% that of the classic nucleoside diphosphate kinase [Ishige 2002]
Localisation in Pseudomonas aeruginosa: soluble [Ishige 2002]
Subunits in Pseudomonas aeruginosa: x * 40800, calculated from sequence [Zhang 2002]; tetramer (4 * 44000, SDS-PAGE, 4 * 40786, calculated from sequence) [Ishige 2002]
Molecular weight in Pseudomonas aeruginosa: 164000 Da (gel filtration) [Ishige 2002]
pI in Pseudomonas aeruginosa: 9.9 (calculated from sequence) [Ishige 2002]
Thermal stability in Pseudomonas aeruginosa: 37 °C (30 min, 50% loss of activity) [Ishige 2002]; 50 °C (30 min, 96% loss of activity. With polyphospate present, the activity is fully retained even after 30 min at 50°C) [Ishige 2002]
Purification in Pseudomonas aeruginosa: purified 1300fold to homogeneity from lysates [Ishige 2002]
Names used in Pseudomonas aeruginosa: PA0141 [Zhang 2002, Ishige 2002]; PPK2 [Zhang 2002, Ishige 2002]

Protein in Delftia tsuruhatensis: A0A072T2U3 (cf. EC 2.7.4.1, class III PPK2 enzyme) [Ogawa 2019]
Substrates and products in Delftia tsuruhatensis: GDP + (phosphate)60 <=> GTP + (phosphate)59 [Ogawa 2019]; GMP + (phosphate)60 <=> GDP + (phosphate)59 [Ogawa 2019]; GMP + (phosphate)60 <=> GTP + (phosphate)58 [Ogawa 2019]; enzyme catalyzes the phosphorylation of AMP and GMP into ATP and GTP through step-by-step phosphorylation [Ogawa 2019]
KM in Delftia tsuruhatensis: 8.5 mM for GMP (pH 7, 37°C) [Ogawa 2019]
kcat in Delftia tsuruhatensis: 2.5 s-1 for GMP (pH 7, 37°C) [Ogawa 2019]
kcat/KM in Delftia tsuruhatensis: 0.099 mM-1 s-1 for GDP (pH 7, 37°C) [Ogawa 2019]; 0.29 mM-1 s-1 for GMP (pH 7, 37°C) [Ogawa 2019]
Cloning in Delftia tsuruhatensis: expression in Escherichia coli [Ogawa 2019]

Protein in Deinococcus radiodurans: DR_0132 (Q9RY20) (cf. EC 2.7.4.1, class III PPK2 enzyme) [Ogawa 2019]
Substrates and products in Deinococcus radiodurans: GDP + (phosphate)60 <=> GTP + (phosphate)59 [Ogawa 2019]; GMP + (phosphate)60 <=> GDP + (phosphate)59 [Ogawa 2019]; GMP + (phosphate)60 <=> GTP + (phosphate)58 [Ogawa 2019]; enzyme catalyzes the phosphorylation of AMP and GMP into ATP and GTP through step-by-step phosphorylation [Ogawa 2019]
Cloning in Deinococcus radiodurans: expression in Escherichia coli [Ogawa 2019]
Names used in Deinococcus radiodurans: DR_0132 [Ogawa 2019]

Protein in Mycobacterium tuberculosis: studied in [Chuang 2013]; ppk2 (O05877) [Singh 2016]
Function in Mycobacterium tuberculosis: physiological function (Ppk2 is required for control of intrabacillary polyphosphate levels and optimal Mycobacterium tuberculosis growth and survival in macrophages and mouse lungs. A Ppk2 insertion mutant has significantly increased polyphosphate content and a 4fold increase in the MIC of isoniazid relative to the wild-type. The mutant shows reduced survival at day 7 in activated and naive J774 macrophages relative to the wild-type. Naive mutant-infected macrophages show increased expression of interleukins IL-2, IL-9, IL-10, IL-12p70, and gamma interferon relative to wild-type-infected macrophages. The mutant exhibits significantly lower lung CFU during acute murine infection) [Chuang 2013]; physiological function (PPK2 contributes to Mycobacterium tuberculosis ability to cause disease in guinea pigs. PPK2 mutant-infected guinea pigs have significantly reduced bacterial loads and tissue pathology in comparison to wild-type-infected guinea pigs at later stages of infection. In comparison to the wild-type strain, the PPK2 mutant strain is more tolerant to isoniazid and impaired for survival in THP-1 macrophages) [Singh 2016]
Names used in Mycobacterium tuberculosis: Rv3232c [Chuang 2013]; polyphosphate:GDP phosphotransferase [Singh 2016]

Protein in Pseudomonas aeruginosa DSM 22644: ppk2 (Q9I6Z1) (cf. EC 2.7.4.1) [Zhang 2002, Ishige 2002]
Natural substrates and products in Pseudomonas aeruginosa DSM 22644: GDP + (phosphate)n+1 <=> GTP + (phosphate)n [Ishige 2002]; GTP + (phosphate)n <=> GDP + (phosphate)n+1 [Ishige 2002]
Substrates and products in Pseudomonas aeruginosa DSM 22644: GDP + (phosphate)n+1 <=> GTP + (phosphate)n (short polyphosphyate chains are preferred, enzyme displays processivity) [Zhang 2002]; the polyphosphate-driven nucleoside diphosphate kinase synthesis of GTP from GDP is 75fold greater than the polyphosphate synthesis from GTP. GTP and ATP are equally active in polyphosphate synthesis [Zhang 2002]

Protein in Deinococcus radiodurans DSM 20539: DR_0132 (Q9RY20) (cf. EC 2.7.4.1, class III PPK2 enzyme) [Ogawa 2019]
Substrates and products in Deinococcus radiodurans DSM 20539: enzyme catalyzes the phosphorylation of AMP and GMP into ATP and GTP through step-by-step phosphorylation [Ogawa 2019]

Protein in Mycobacterium tuberculosis ATCC 25618: studied in [Chuang 2013]; ppk2 (O05877) [Singh 2016]

Protein in Francisella tularensis subsp. tularensis: FTT_1564 (Q5NEQ5) (cf. EC 2.7.4.1) [Parnell 2018]
Crystal structure in Francisella tularensis subsp. tularensis: structure to 2.23 A resolution, class I PPK2. Comparison with the structure of Meiothermus ruber PKK2, a class III PKK2 [Parnell 2018]

Protein in Francisella tularensis subsp. tularensis Schu 4: FTT_1564 (Q5NEQ5) (cf. EC 2.7.4.1) [Parnell 2018]

References:
[Ogawa 2019] Ogawa, M.; Uyeda, A.; Harada, K.; Sato, Y.; Kato, Y.; Watanabe, H.; Honda, K.; Matsuura, T. Class III polyphosphate kinase 2 enzymes catalyze the pyrophosphorylation of adenosine-5-monophosphate (2019), ChemBioChem, 20, 2961-2967 .
[Chuang 2013] Chuang, Y.M.; Belchis, D.A.; Karakousis, P.C. The polyphosphate kinase gene ppk2 is required for Mycobacterium tuberculosis inorganic polyphosphate regulation and virulence (2013), mBio, 4, e00039 .
[Parnell 2018] Parnell, A.E.; Mordhorst, S.; Kemper, F.; Giurrandino, M.; Prince, J.P.; Schwarzer, N.J.; Hofer, A.; Wohlwend, D.; Jessen, H.J.; Gerhardt, S.; Einsle, O.; Oyston, P.C.F.; Andexer, J.N.; Roach, P.L. Substrate recognition and mechanism revealed by ligand-bound polyphosphate kinase 2 structures (2018), Proc. Natl. Acad. Sci. USA, 115, 3350-3355 .
[Zhang 2002] Zhang, H.; Ishige, K.; Kornberg, A. A polyphosphate kinase (PPK2) widely conserved in bacteria (2002), Proc. Natl. Acad. Sci. USA, 99, 16678-16683 .
[Ishige 2002] Ishige, K.; Zhang, H.; Kornberg, A. Polyphosphate kinase (PPK2), a potent, polyphosphate-driven generator of GTP (2002), Proc. Natl. Acad. Sci. USA, 99, 16684-16688 .
[Singh 2016] Singh, M.; Tiwari, P.; Arora, G.; Agarwal, S.; Kidwai, S.; Singh, R. Establishing Virulence Associated Polyphosphate Kinase 2 as a drug target for Mycobacterium tuberculosis (2016), Sci. Rep., 6, 26900 .